Fe(III)-[N-(C-5-[deoxy-beta-D-glucosyl]-2,3-dihydroxybenzoyl)-L-serine]2 (cpd38459) in ModelSEED biochemistry

formula C32H36FeN2O21, charge -1; SMILES O=C1N[C@H](C(=O)[O-])COC(=O)[C@H](CO)NC(=O)c2cc([C@@H]3O[C@H](CO)[C@@H](O)[C@H](O)[C@H]3O)cc3c2[O][FeH]2([O]c4cc([C@@H]5O[C@H](CO)[C@@H](O)[C@H](O)[C@H]5O)cc1c4[O]2)[O]3; InChIKey GCFJENJKAKJHRU-YOSWHHHASA-M

ChEBI 143776

Formed in:
- H2O + 2 H+ + Fe(III)-{N-(2,3-dihydroxybenzoyl)-L-seryl-[N-(C-5-[deoxy-beta-D-glucosyl]-2,3-dihydroxybenzoyl)-L-serine]2} <=> 2,3-Dihydroxy-N-benzoyl-L-serine + Fe(III)-[N-(C-5-[deoxy-beta-D-glucosyl]-2,3-dihydroxybenzoyl)-L-serine]2 (rxn54864)
Consumed in:
- H2O + Fe(III)-[N-(C-5-[deoxy-beta-D-glucosyl]-2,3-dihydroxybenzoyl)-L-serine]2 <=> Fe(III)-[N-(C-5-[deoxy-beta-D-glucosyl]-2,3-dihydroxybenzoyl)-L-serine] + N-(C-5-[deoxy-beta-D-glucosyl]-2,3-dihydroxybenzoyl)-L-serine (rxn54867)